Pathway figure: Model of the neuronal death pathway involving Cdks
Paper: Cell Cycle Regulators in the Neuronal Death Pathway of Amyotrophic Lateral Sclerosis Caused by Mutant Superoxide Dismutase 1. Minh Dang Nguyen, et al. J Neurosci. 2003 Mar 15;23(6):2131-2140. PMC6741997, F8
Possible Homo sapiens genes, matched automatically to the figure's text: SOD1, CDK5, CDK4, CDK6, CDK2

Caption: Model of the neuronal death pathway involving Cdks. In this model, mutant SOD1, oxidative stress, excitotoxicity, and inflammation can trigger deregulation of Cdk5 that subsequently upregulates Cdk4. The activation of nuclear Cdk4 leads to the phosphorylation of Rb, promoting its dissociation from E2F-1 with ensuing transcription of proapoptotic Bcl-2 family members. This provokes mitochondrial disturbances, caspase activation, and ultimately neurodegeneration. The toxicity of nuclear Cdk4 upregulation, Rb phosphorylation, and the ensuing signaling pathway can be attenuated by interference of deregulated Cdk5 activity. For instance, this may be achieved by overexpressing NF-H, which acts as a phosphorylation sink for deregulated Cdk5 activity. Cdk4 can also be activated independently of Cdk5 deregulation.
